OR5AK2 (olfactory receptor, family 5, subfamily AK, member 2)
Signalling relations curated in SPIKE. Organism: Homo sapiens.

Member of: Olfactory receptors-F5 (family)